Relations of Homo sapiens NUCKS1 in Comparative Toxicogenomics Database, through Pathway Commons
Gene-to-gene relations here were derived automatically, often by joining two papers through a shared chemical. They need not mean that one gene acts on the other.

NUCKS1 has its expression controlled by FGF2 [PMID 37664457]; NAT10 [PMID 35877022]; NOG [PMID 27188386]; TP53 [PMID 15016801].
NUCKS1 has its state changed by AQP7 [PMID 11972053, 32406909]; AQP9 [PMID 11972053, 19341753, 32406909]; AS3MT [PMID 28537708, 32406909]; CTSL [PMID 23968587, 32406909]; GSTO1 [PMID 16930657, 32406909]; PNP [PMID 12928150, 19248796, 32406909]; SLCO1B1 [PMID 16479312, 32406909].
NUCKS1 is affected by 2,3,7,8-tetrachlorodibenzodioxine [PMID 19684285]; 4,4'-sulfonyldiphenol [PMID 25912373]; 4-hydroxyphenyl retinamide [PMID 16671099, 28973697]; 5-fluorouracil [PMID 15585135, 16803524]; Aflatoxin B2 alpha [PMID 30157460]; Arsenic [PMID 25304211]; Bisphenol B [PMID 34186270]; Copper [PMID 20971185]; FR900359 [PMID 37730182]; Lactic Acid [PMID 30851411]; Manganese [PMID 17175027]; Resveratrol [PMID 23557933]; Salinomycin [PMID 19682730]; Selenium [PMID 19244175]; aflatoxin B1 [PMID 27153756]; aflatoxin M1 [PMID 30928695]; aristolochic acid A [PMID 33212167]; arsenite(3-) [PMID 22959463, 32406909]; benzo[e]pyrene [PMID 30157460]; bis(2-chloroethyl) sulfide [PMID 19845377]; bisphenol A [PMID 29275510, 34186270, 37567409]; bisphenol F [PMID 34186270]; bortezomib [PMID 20977926]; butanal [PMID 26079696]; cadmium atom [PMID 24284285, 35301059].
NUCKS1 is affected by cadmium dichloride [PMID 18560533, 26472689]; caffeine [PMID 35688186]; chloropicrin [PMID 26352163]; cobalt dichloride [PMID 19320972]; cocaine [PMID 15009677, 16710320]; copper(II) oxide [PMID 25470785]; copper(II) sulfate [PMID 19549813]; coumarin [PMID 35688186]; cycloheximide [PMID 19684285]; diethylstilbestrol [PMID 14648872, 36621641]; dioxygen [PMID 17175027]; dorsomorphin [PMID 27188386]; doxorubicin [PMID 29803840]; formaldehyde [PMID 23649840]; heroin [PMID 16710320]; hexadecanoic acid [PMID 28073184]; hydrogen peroxide [PMID 20044591]; manganese(II) chloride [PMID 17175027]; methapyrilene [PMID 30157460]; methyl methanesulfonate [PMID 23649840]; phenylmercury acetate [PMID 26272509, 27188386]; potassium dichromate [PMID 23718831]; propanal [PMID 26079696]; trichostatin A [PMID 24935251]; valproic acid [PMID 19101580, 23179753, 27188386, 28001369, 29154799].
NUCKS1 is in a complex with G3BP1.